raubasine
Homo sapiens, Comparative Toxicogenomics Database, MeSH C005709

Raubasine results in decreased activity of protein:
- CYP2D6 (PMID 15930738)

Interactions in context:
- raubasine inhibits the reaction [CYP2D6 protein affects the metabolism of Dextromethorphan] (PMID 15930738)
- raubasine inhibits the reaction [Calcitriol results in increased expression of CYP3A4 protein] (PMID 29782822)
